EC 1.2.1.20: glutarate-semialdehyde dehydrogenase (BRENDA)
Synonyms: davD, davDT davDT, dehydrogenase, glutarate semialdehyde, glutarate dialdehyde dehydrogenase, glutarate semialdehyde dehydrogenase, GSA dehydrogenase
BRENDA pathways: lysine metabolism
MetaCyc pathways: L-arabinose degradation III; L-lysine degradation I; L-lysine degradation III; L-lysine degradation IV; L-lysine degradation X; L-lyxonate degradation
KEGG pathways: Lysine degradation; Microbial metabolism in diverse environments

Protein in Pseudomonas putida: studied in [Chang 1977a, Chang 1971, Chang 1977b, Adkins 2013]; davD (Q88RC0) [Park 2013, Kim 2019]
Natural substrates and products in Pseudomonas putida: glutarate semialdehyde + NAD+ + H2O -> glutarate + NADH (inducible enzyme, the best inducer is delta-aminovalerate) [Chang 1977a, Chang 1977b]; glutarate semialdehyde + NAD+ + H2O -> glutarate + NADH (enzyme catalyzes the last step in the conversion of L-lysine to glutarate) [Chang 1977a]; glutarate semialdehyde + NAD+ + H2O -> glutarate + NADH (constitutive levels of the enzyme are produced under all growth conditions. Growth on Lys leads to specific activity levels 2-3fold higher than growth on other amino acids) [Chang 1971]; glutarate semialdehyde + NADP+ + H2O -> glutaric acid + NADPH + H+ [Adkins 2013]; glutarate semialdehyde + NAD+ + H2O -> glutarate + NADH + 2 H+ [Park 2013]; 5-oxopentanoate + NADP+ + H2O -> glutarate + NADPH + H+ [Kim 2019]
Substrates and products in Pseudomonas putida: glutarate semialdehyde + NAD+ + H2O -> glutarate + NADH [Chang 1977a, Chang 1971, Chang 1977b]; 2-hydroxybutyraldehyde + NAD+ + H2O -> 2-hydroxybutanoate + NADH (low activity) [Chang 1971]; 2-oxoglutaric semialdehyde + NAD+ + H2O -> 2-oxoglutarate + NADH [Chang 1971]; 5-hydroxyvaleraldehyde + NAD+ + H2O -> 5-hydroxypentanoate + NADH + H+ (low activity) [Chang 1971]; butyraldehyde + NAD+ + H2O -> butanoate + NADH (low activity) [Chang 1971]; DL-glyceraldehyde + NAD+ + H2O -> glycerate + NADH (low activity) [Chang 1971]; glutaraldehyde + NAD+ + H2O -> glutarate semialdehyde + NADH (low activity) [Chang 1971]; heptaldehyde + NAD+ + H2O -> heptanoate + NADH (low activity) [Chang 1971]; valeraldehyde + NAD+ + H2O -> valeric acid + NADH + H+ (low activity) [Chang 1971]; DL-glyceraldehyde + NAD+ + H2O -> glycerate + NADH [Chang 1977b]
Cofactors in Pseudomonas putida: NAD+ (coenzyme) [Chang 1977a, Chang 1971, Chang 1977b]; NAD+ [Park 2013]; NADP+ [Kim 2019]
Inhibitors (-) in Pseudomonas putida: 4-hydroxy-2-ketoglutaric semialdehyde [Chang 1977b]; Valeraldehyde [Chang 1977b]
Specific activity in Pseudomonas putida: 6.5 µmol/min/mg [Chang 1971]
Function in Pseudomonas putida: metabolism (the enzyme is involved in the metabolic pathways for the production of 5-aminovalerate and glutarate from L-lysine) [Park 2013]; metabolism (glutarate semialdehyde dehydrogenase encoded by davD converts glutarate semialdehyde into glutaric acid. In the natural L-lysine catabolic pathway of Pseudomonas strains, glutaric acid is then further converted to acetyl-CoA, a main intermediate of Krebs cycle) [Kim 2019]
Variants in Pseudomonas putida: metabolic engineering strategies for the production of 5-aminovalerate from L-lysine in vivo synthesized from glucose in Escherichia coli by amplifying metabolic fluxes and activities, e.g. enzyme glutarate semialdehyde dehydrogenase, and by removing repressions and feedback inhibitions involved in L-lysine metabolism, oevrview [Park 2013]; metabolic engineering of Corynebacterium glutamicum for the production of glutaric acid, a C5 dicarboxylic acid platform chemical, by co-expression of Pseudomonas putida davT, davB, and davD genes encoding lysine 2-monooxygenase, delta-aminovaleramidase, and glutarate semialdehyde dehydrogenase, respectively, in Corynebacterium glutamicum. The glutaric acid biosynthesis pathway constructed in recombinant Corynebacterium glutamicum is engineered by examining strong synthetic promoters H30 and H36, Corynebacterium glutamicum codon-optimized davTDBA genes, and modification of davB gene with an N-terminal His6-tag to improve the production of glutaric acid. The use of N-terminal His6-tagged DavB is most suitable for the production of glutaric acid from glucose. Fed-batch fermentation on of the final engineered Corynebacterium glutamicum H30_GAHis strain, expressing davTDA genes along with davB fused with His6-tag at N-terminus can produce 24.5 g/l of glutaric acid with low accumulation of L-lysine (1.7 g/l), wherein 5-aminovaleric acid (5-AVA) ccumulation is not observed during fermentation. Metabolically engineered Corynebacterium glutamicum strain H30_GA-2 (engineered strain KCTC 1857) is able for catalysis of the biosynthesis of glutaric acid from glucose. Method optimization and evaluation, overview [Kim 2019]
Molecular weight in Pseudomonas putida: 170000 Da (sucrose density gradient sedimentation, gel filtration) [Chang 1971]
pH optimum in Pseudomonas putida: 9 [Chang 1971]
Storage in Pseudomonas putida: 0°C, unstable to storage, inclusion of 10% glycerol greatly improves stability [Chang 1971]
Cloning in Pseudomonas putida: expressed in Escherichia coli BW25113(DE3) cells [Adkins 2013]; gene davD, recombinant expression in Escherichia coli strain W3110, coexpression with Pseudomonas putida gene gabT, encoding 5-aminovalerate aminotransferase, and davA and davB genes encoding delta-aminovaleramidase and lysine 2-monooxygenase, respectively. The recombinant Escherichia coli WL3110 strain expressingthe davAB and gabTD genes is cultured in a medium containing D-glucose, L-lysine, and 2-oxoglutarate, and produces glutarate [Park 2013]; gene davD, recombinant expression in Corynebacterium glutamicum strain KCTC 1857, coexpression with 5-aminovalerate transaminase (davT, EC 2.6.1.48) from Pseudomonas putida, 4-aminobutyrate-2-oxoglutarate transaminase (gabT, EC 2.6.1.19) from Corynebacterium glutamicum, and NADP-dependent succinic semialdehyde dehydrogenase (gabD, EC 1.2.1.79) from Corynebacterium glutamicum, as well as N-terminal His6-tagged lysine 2-monooxygenase (davB, EC 1.13.12.2) from Pseudomonas putida [Kim 2019]
Purification in Pseudomonas putida: mutant strain lacking delta-aminovalerate transaminase [Chang 1977b]
Names used in Pseudomonas putida: davDT davDT [Adkins 2013]; glutarate semialdehyde dehydrogenase [Adkins 2013, Park 2013, Kim 2019]; davD [Park 2013, Kim 2019]

Protein in Pseudomonas sp.: studied in [Ichihara 1961]
Substrates and products in Pseudomonas sp.: glutarate semialdehyde + NAD+ + H2O => glutarate + NADH [Ichihara 1961]; glutarate semialdehyde + NADP+ + H2O -> glutarate + NADPH (5% of the activity with NAD+) [Ichihara 1961]
Cofactors in Pseudomonas sp.: NAD+ (coenzyme) [Ichihara 1961]; NADP+ (5% of the activity with NAD+) [Ichihara 1961]
Inhibitors (-) in Pseudomonas sp.: EDTA [Ichihara 1961]; PCMB (0.33 mM, complete inhibition) [Ichihara 1961]
KM in Pseudomonas sp.: 0.0078 mM for NAD+ [Ichihara 1961]; 1.1 mM for Glutarate semialdehyde [Ichihara 1961]
pH optimum in Pseudomonas sp.: 8 [Ichihara 1961]
pH range in Pseudomonas sp.: 7.2-8.7 (pH 7.2: about 50% of maximal activity, pH 8.7: about 40% of maximal activity) [Ichihara 1961]

Protein in Pseudomonas aeruginosa PAO1: studied in [Yamanishi 2007]
Substrates and products in Pseudomonas aeruginosa PAO1: glutarate semialdehyde + NADP+ + H2O -> glutarate + NADPH [Yamanishi 2007]
Cofactors in Pseudomonas aeruginosa PAO1: NADP+ [Yamanishi 2007]
Subunits in Pseudomonas aeruginosa PAO1: monomer (1 * 53000, SDS-PAGE) [Yamanishi 2007]
Molecular weight in Pseudomonas aeruginosa PAO1: 53000 Da (SDS-PAGE) [Yamanishi 2007]
Storage in Pseudomonas aeruginosa PAO1: -80°C, 20 mm Tris-HCl buffer, pH 8.0 [Yamanishi 2007]
Cloning in Pseudomonas aeruginosa PAO1: into pET21a(+) vector, proteins with a C-terminal His6-tag expressed in Escherichia coli BL21(DE3) [Yamanishi 2007]
Purification in Pseudomonas aeruginosa PAO1: to homogeneity as a C-terminal histidine-tagged fusion protein [Yamanishi 2007]
Names used in Pseudomonas aeruginosa PAO1: glutarate semialdehyde dehydrogenase [Yamanishi 2007]

Protein in Bacteria: studied in [Rhee 1997]
Natural substrates and products in Bacteria: glutarate semialdehyde + NAD+ + H2O; comment, then products: degradation of pyridine glutarate + NADH [Rhee 1997]
Substrates and products in Bacteria: glutarate semialdehyde + NAD+ + H2O -> glutarate + NADH [Rhee 1997]; glutarate semialdehyde + NAD+ + H2O degradation of pyridine; products: glutarate + NADH [Rhee 1997]; glutarate semialdehyde + NADP+ + H2O NAD+ is a better coenzyme than NADP+; products: glutarate + NADPH [Rhee 1997]
Cofactors in Bacteria: NAD+ coenzyme [Rhee 1997]; NADP+ NAD+ is a better coenzyme than NADP+ [Rhee 1997]
Organism in Bacteria: denitrifiying, strain pF6 [Rhee 1997]

Protein in Pseudomonas putida ATCC 47054: davD (Q88RC0) [Park 2013, Kim 2019]
Natural substrates and products in Pseudomonas putida ATCC 47054: glutarate semialdehyde + NAD+ + H2O -> glutarate + NADH + 2 H+ [Park 2013]; 5-oxopentanoate + NADP+ + H2O -> glutarate + NADPH + H+ [Kim 2019]

Protein in Pseudomonas putida KT 2240: studied in [Adkins 2013]
Natural substrates and products in Pseudomonas putida KT 2240: glutarate semialdehyde + NADP+ + H2O -> glutaric acid + NADPH + H+ [Adkins 2013]

Protein in Pseudomonas putida DSM 6125 / Pseudomonas putida NCIMB 11950: davD (Q88RC0) [Kim 2019]
Natural substrates and products in Pseudomonas putida DSM 6125 / Pseudomonas putida NCIMB 11950: 5-oxopentanoate + NADP+ + H2O -> glutarate + NADPH + H+ [Kim 2019]

References:
[Chang 1977a] Chang, Y.F.; Adams, E. Factors influencing growth on L-lysine by Pseudomonas. Regulation of terminal enzymes in the delta-aminovalerate pathway and growth stimulation by alpha ketoglutarate (1977), J. Biol. Chem., 252, 7987-7991.
[Chang 1971] Chang, Y.F.; Adams, E. Factors influencing growth on L-lysine by Pseudomonas (1971), Methods Enzymol., 17B, 166-171.
[Chang 1977b] Chang, Y.F.; Adams, E. Glutarate semialdehyde dehydrogenase of Pseudomonas. Purification, properties, and relation to L-lysine catabolism (1977), J. Biol. Chem., 252, 7979-7986.
[Ichihara 1961] Ichihara, A.; Ichihara, E.A. Metabolism of L-lysine by bacterial enzymes (1961), J. Biochem., 49, 154-157.
[Rhee 1997] Rhee, S.K.; Lee, G.M.; Yoon, J.H.; Park, Y.H.; Bae, H.S.; Lee, S.T. Anaerobic and aerobic degradation of pyridine by a newly isolated denitrifying bacterium (1997), Appl. Environ. Microbiol., 63, 2578-2585.
[Yamanishi 2007] Yamanishi, Y.; Mihara, H.; Osaki, M.; Muramatsu, H.; Esaki, N.; Sato, T.; Hizukuri, Y.; Goto, S.; Kanehisa, M. Prediction of missing enzyme genes in a bacterial metabolic network. Reconstruction of the lysine-degradation pathway of Pseudomonas aeruginosa (2007), FEBS J., 274, 2262-2273.
[Adkins 2013] Adkins, J.; Jordan, J.; Nielsen, D. Engineering Escherichia coli for renewable production of the 5-carbon polyamide building-blocks 5-aminovalerate and glutarate (2013), Biotechnol. Bioeng., 110, 1726-1734.
[Park 2013] Park, S.; Kim, E.; Noh, W.; Park, H.; Oh, Y.; Lee, S.; Song, B.; Jegal, J.; Lee, S. Metabolic engineering of Escherichia coli for the production of 5-aminovalerate and glutarate as C5 platform chemicals (2013), Metab. Eng., 16, 42-47 .
[Kim 2019] Kim, H.T.; Khang, T.U.; Baritugo, K.A.; Hyun, S.M.; Kang, K.H.; Jung, S.H.; Song, B.K.; Park, K.; Oh, M.K.; Kim, G.B.; Kim, H.U.; Lee, S.Y.; Park, S.J.; Joo, J.C. Metabolic engineering of Corynebacterium glutamicum for the production of glutaric acid, a C5 dicarboxylic acid platform chemical (2019), Metab. Eng., 51, 99-109 .